Organism: Homo sapiens
EC: 1.5.1.5; 3.5.4.9; 6.3.4.3
Copies in the complex: 2

Reactions catalysed:
Adenosine triphosphate + Tetrahydrofolic acid + Formic acid => Adenosine diphosphate + 10-Formyltetrahydrofolate + Phosphate
10-Formyltetrahydrofolate + Hydrogen Ion <=> 5,10-Methenyltetrahydrofolic acid + Water
5,10-Methenyltetrahydrofolic acid + NADPH <=> 5,10-Methylene-THF + NADP
5,10-Methenyltetrahydrofolic acid => 10-Formyltetrahydrofolate
10-Formyltetrahydrofolate + Adenosine diphosphate => Tetrahydrofolate + Adenosine triphosphate + Formic acid

Enzyme or complex: C-1-tetrahydrofolate synthase, cytoplasmic (MTHFD1, UniProt P11586)